Paper: PMC7191844
Pathway figure: DMAP-Catalyzed One-Pot Synthesis of Quinazoline-2,4-diones from 2-Aminobenzamides and Di-tert-butyl Dicarbonate
